cis-2-Methyl-5-isopropylhexa-2,5-dienoyl-CoA
KEGG compound C11946

[Properties]
  Formula: C31H50N7O17P3S
  Exact mass: 917.2197
  Mol weight: 917.75

[Reactions]
  cis-2-Methyl-5-isopropylhexa-2,5-dienoic acid + ATP + CoA <=> cis-2-Methyl-5-isopropylhexa-2,5-dienoyl-CoA + AMP + Diphosphate (R06409, EC 6.2.1.-)
  cis-2-Methyl-5-isopropylhexa-2,5-dienoyl-CoA + H2O <=> 3-Hydroxy-2,6-dimethyl-5-methylene-heptanoyl-CoA (R06411, EC 4.2.1.17)

[Pathways]
  Pinene, camphor and geraniol degradation (map00907)

[Classification]
  Lipids > FA  Fatty acyls > FA07 Fatty esters > FA0705 Fatty acyl CoAs

[Cross-references]
  PubChem: 14107
  ChEBI: 29714
  LIPIDMAPS: LMFA07050384
  NIKKAJI: J2.777.892E
